superpathway of fucose and rhamnose degradation (MetaCyc pathway)

14 reactions in ModelSEED biochemistry, ordered through shared intermediates.

1. NAD + (S)-Propane-1,2-diol <=> NADH + H+ + L-Lactaldehyde
  (S)-Propane-1,2-diol:NAD+ oxidoreductase, rxn15317; EC 1.1.1.77; dG'0 8.3 +/- 0.4 kcal/mol (eQuilibrator)
2. H2O + NAD + L-Lactaldehyde => NADH + 2 H+ + L-Lactate
  (S)-lactaldehyde:NAD+ oxidoreductase, rxn01053; EC 1.2.1.-, 1.2.1.21, 1.2.1.22; dG'0 -10.5 +/- 0.6 kcal/mol (eQuilibrator)
3. L-Lactate + Acceptor <=> Pyruvate + Donor-H2
  lactate oxidation, rxn20011
4. alpha-L-fucopyranose <=> beta-L-fucopyranose
  RXN0-5298.c, rxn26305; EC 5.1.3.-, 5.1.3.29; dG'0 0.0 +/- 0.0 kcal/mol (eQuilibrator)
5. alpha-L-Rhamnose <=> beta-L-Rhamnose
  RXN0-5306.c, rxn26307; EC 5.1.3.-, 5.1.3.32; dG'0 0.0 +/- 0.0 kcal/mol (eQuilibrator)
6. beta-L-Rhamnose <=> L-Rhamnulose
  L-Rhamnose ketol-isomerase, rxn15337; EC 5.3.1.14; dG'0 0.2 +/- 0.6 kcal/mol (openTECR)
7. ATP + L-Rhamnulose <=> ADP + H+ + L-Rhamnulose 1-phosphate
  ATP:L-rhamnulose 1-phosphotransferase, rxn02161; EC 2.7.1.5; dG'0 -3.1 +/- 1.5 kcal/mol (dGPredictor)
8. L-Rhamnulose 1-phosphate <=> Glycerone-phosphate + L-Lactaldehyde
  L-Rhamnulose-1-phosphate lactaldehyde-lyase, rxn01621; EC 4.1.2.19; dG'0 1.5 +/- 0.0 kcal/mol (openTECR)
9. L-Fuculose1-phosphate <=> Glycerone-phosphate + L-Lactaldehyde
  L-Fuculose-1-phosphate lactaldehyde-lyase, rxn01620; EC 4.1.2.17; dG'0 4.7 +/- 0.0 kcal/mol (openTECR)
10. alpha-L-fucopyranose <=> L-Fuculose
  unnamed reaction, rxn48181; EC 5.3.1.25; dG'0 0.2 +/- 0.6 kcal/mol (openTECR)
11. ATP + L-Fuculose <=> ADP + H+ + L-Fuculose1-phosphate
  ATP:L-fuculose 1-phosphotransferase, rxn02319; EC 2.7.1.51; dG'0 -3.1 +/- 1.5 kcal/mol (dGPredictor)
12. L-Rhamnulose <=> CPD-16567
  unnamed reaction, rxn41328; dG'0 -0.4 +/- 0.2 kcal/mol (eQuilibrator)
13. ATP + CPD-16567 <=> ADP + H+ + L-Rhamnulose 1-phosphate
  unnamed reaction, rxn43037; EC 2.7.1.5; dG'0 0.4 +/- 0.7 kcal/mol (eQuilibrator)
14. L-Lactate + ETR-Quinones <=> Pyruvate + ETR-Quinols
  lactate oxidation, rxn47983

Classes: Degradation/Utilization/Assimilation

Contains: fucose degradation; L-lactaldehyde degradation (aerobic); L-lactaldehyde degradation (anaerobic); L-rhamnose degradation I